Organism: Homo sapiens
Source: Almen2009, classes

Members (8):
1. SLC30A2, SLC30A3, SLC30A4, SLC30A5, SLC30A6, SLC30A7, SLC30A8, SLC30A9

Category: Other;SLC;SLC30